Organism: Acanthamoeba castellanii (Amoeba)

Sub-pathway: S-adenosylmethioninamine from S-adenosyl-L-methionine
Step 1 of 1: S-adenosylmethionine decarboxylase subunit alpha, UniProt P34039, EC 4.1.1.50
  S-adenosyl-L-methionine + H(+) = S-adenosyl 3-(methylsulfanyl)propylamine + CO2 [RHEA:15981]
  Cofactors: pyruvate
  Function: S-adenosylmethionine decarboxylase is essential for the biosynthesis of spermine and spermidine. The alpha subunit contains the active site.

Pathway: S-adenosylmethioninamine biosynthesis (amine and polyamine biosynthesis) in Acanthamoeba castellanii (Amoeba).
